PSMD7
Type: protein
Organism: Homo sapiens
Identifier: P51665
Protein name: 26S proteasome non-ATPase regulatory subunit 7

Curated causal relations that act on it:
1. UBE3A (Ubiquitin-protein ligase E3A) destabilizes PSMD7 by ubiquitination.
  Evidence (PMID 28559284; Homo sapiens, HEK-293 cell): Our experiments collectively suggest that UBE3A stimulates Wnt pathway activation by interacting with, ubiquitinating, and reducing the levels of multiple (PSMB1, PSMC2, PSMD2, and PSMD7) proteasome subunits.